MNXR183906: reaction in the MetaNetX namespace

Reaction: D-alanine + a nascent peptidoglycan with L,D cross links (meso-diaminopimelate containing) = CPD-17926 + CPD-17931
Not balanced or not checked.
Compounds:
- D-alanine (MNXM1105731; chebi:57416), C3H7NO2, charge 0, SMILES C[C@@H]([NH3+])C(=O)[O-]
- a nascent peptidoglycan with L,D cross links (meso-diaminopimelate containing) (MNXM744143; seedM:cpd32217), C126H196N13O46P2*3, charge -6, SMILES [*]O[C@@H]1O[C@H](CO)[C@@H](O[C@@H]2O[C@H](CO)[C@@H](O[*])[C@H](O)[C@H]2NC(C)=O)[C@H](O[C@H](C)C(=O)N[C@@H](C)C(=O)N[C@H](CCC(=O)N[C@@H](CCC[C@@H](NC(=O)[C@H](CCC[C@@H]([NH3+])C(=O)[O-])NC(=O)CC[C@@H](NC(=O)[C@H](C)NC(=O)[C@@H](C)O[C@@H]2[C@@H](NC(C)=O)[C@@H](OP(=O)([O-])OP(=O)([O-])OC/C=C(/C)CC/C=C(/C)CC/C=C(/C)CC/C=C(/C)CC/C=C(/C)CC/C=C(/C)CC/C=C(/C)CC/C=C(/C)CC/C=C(\C)CC/C=C(\C)CCC=C(C)C)O[C@H](CO)[C@H]2O[C@@H]2O[C@H](CO)[C@@H](O[*])[C@H](O)[C@H]2NC(C)=O)C(=O)[O-])C(=O)[O-])C(=O)N[C@H](C)C(=O)[O-])C(=O)[O-])[C@H]1NC(C)=O
- CPD-17926 (MNXM744173; seedM:cpd36129), C92H146N7O27P2*, charge -4, SMILES [*]O[C@H]1[C@H](O)[C@@H](NC(C)=O)[C@H](O[C@H]2[C@H](O[C@H](C)C(=O)N[C@@H](C)C(=O)N[C@H](CCC(=O)N[C@@H](CCC[C@@H]([NH3+])C(=O)[O-])C(=O)N[C@H](C)C(=O)[O-])C(=O)[O-])[C@@H](NC(C)=O)[C@@H](OP(=O)([O-])OP(=O)([O-])OC/C=C(/C)CC/C=C(/C)CC/C=C(/C)CC/C=C(/C)CC/C=C(/C)CC/C=C(/C)CC/C=C(/C)CC/C=C(/C)CC/C=C(\C)CC/C=C(\C)CCC=C(C)C)O[C@@H]2CO)O[C@@H]1CO
- CPD-17931 (MNXM744353; seedM:cpd37093), C37H57N7O21*2, charge -2, SMILES [*]O[C@@H]1O[C@H](CO)[C@@H](O[C@@H]2O[C@H](CO)[C@@H](O[*])[C@H](O)[C@H]2NC(C)=O)[C@H](O[C@H](C)C(=O)N[C@@H](C)C(=O)N[C@H](CCC(=O)N[C@@H](CCC[C@@H]([NH3+])C(=O)[O-])C(=O)N[C@H](C)C(=O)[O-])C(=O)[O-])[C@H]1NC(C)=O

The same reaction in each source database:
- ModelSEED rxn41194: CPD-17926 + CPD-17931 = D-Alanine + a nascent peptidoglycan with L,D cross links (meso-diaminopimelate containing)
